NAD salvage pathway IV (from nicotinamide riboside)

Source: MetaCyc pathway diagram

Processes:
1. ATP + 1-(β-D ribofuranosyl)nicotinamide => NMN + H+ + ADP
   catalysed by: NadR; nicotinamide riboside kinase
2. NMN + ATP + H+ => diphosphate + NAD+
   catalysed by: NadR; nicotinate nucleotide adenylyltransferase; NadM (needs or is activated by sulfate); NadM; nicotinamide mononucleotide adenylyltransferase 2; nicotinamide mononucleotide adenylyltransferase [multifunctional]; PNAT-3; nicotinamide mononucleotide adenylyltransferase 1

Identifier: PWY3O-4106
